Organism: Homo sapiens

Regulation collected from pathway and interaction resources:
AR (Androgen receptor) regulates transcription of [this gene product] [HTRIdb; PMID 20610535]

Intercellular roles and location: ecm, ecm regulator, extracellular, intracellular, receptor, secreted, secreted enzyme, secreted peptidase

Target: ADAMTS17
Identifier: Q8TE56
Protein name: A disintegrin and metalloproteinase with thrombospondin motifs 17